Reaction: cis-2-Chloro-4-carboxymethylenebut-2-en-1,4-olide <-> trans-2-Chloro-4-carboxymethylenebut-2-en-1,4-olide (SABIO-RK)